Reaction: O2 + 2-Oxoglutarate + N6,N6,N6-Trimethyl-L-lysine <-> CO2 + Succinate + 3-Hydroxy-N6,N6,N6-trimethyl-L-lysine (SABIO-RK)
Pathways: Lysine degradation; Metabolic pathways
KEGG Reaction: R03451